A lipid-related gene of Macaca mulatta (LIPID MAPS Proteome Database).

The entry described above is HDLBP, high density lipoprotein binding protein (Macaca mulatta).